MTOR signaling pathway
Targeting the Mammalian Target of Rapamycin in Lung Cancer. Glenn W. Vicary, et al. Am J Med Sci. ;352(5):507-516. PMC5384343, F2

The mTOR signaling pathway. The mTOR pathway is controlled by several external factors. Important inputs consist of amino acids, glucose, growth factors, inflammation and oxygen and energy state (dark gray box). mTORC1 drives protein synthesis, mitochondrial biogenesis, lipid synthesis and lipid metabolism (white box). mTORC2 blocks mTORC1 and promotes cytoskeletal organization.

Automatic matches of the figure's words to Homo sapiens gene names (unchecked): EGFR, PTEN, TSC2, TSC1, PDK1, DEPTOR, RHEB, IRS1, RPS6, EIF4E
